Pathway figure: Applications of live attenuated influenza a virus with modified NS1 gene
Paper: The applications of live attenuated influenza a virus with modified NS1 gene. Hongbo Zhang, et al. Mol Ther Nucleic Acids. 2025 Mar 11;36(1). PMC11880705, F5
Candidate Homo sapiens genes, from OCR of the figure and alias matching: TLR3, TLR7, IRF3, IRF7

Caption: Oncolytic influenza viruses directly lyse tumor cells as well as activate the innate and adaptive immune systems in patients to kill tumor cells(A) NS1-modified influenza produces a large amount of ssRNA and dsRNA during replication in infected tumor cells, which activates the RIG-I, TLR3, and TLR7 signaling pathways, and promotes the nuclear translocation of transcription factors such as NF-κB, IRF3, IRF7, and so on. Genes encoding various cytokines and chemokines, including interferon, are transcribed and expressed. (B) Oncolytic influenza virus replicates in tumor cells, directly lyses tumor cells, and releases progeny virus. In this process, a large number of cytokines and chemokines are produced, which attract and recruit natural killer cells, mast cells, neutrophils, eosinophils, dendritic cells, T effector memory cells, tumor-associated macrophages, myeloid-derived suppressor cells, B cells, and T cells to participate in the killing of tumor cells
